EC 7.6.2.8: ABC-type vitamin B12 transporter

Reaction catalysed:
- an R-cob(III)alamin(out) + ATP + H2O = an R-cob(III)alamin(in) + ADP + phosphate + H(+)
Other names: vitamin B12 ABC transporter; vitamin B12-transporting ATPase
Comments:
- An ATP-binding cassette (ABC) type transporter, characterized by the presence of two similar ATP-binding domains/proteins and two integral membrane domains/proteins.
- Does not undergo phosphorylation during the transport process.
- A bacterial enzyme that interacts with an extracytoplasmic substrate binding protein and mediates the high affinity uptake of cobalamin derivatives.
- Formerly EC 3.6.3.33.
Class: Translocases (EC 7.-.-.-) > Catalysing the translocation of other compounds (EC 7.6.-.-) > Linked to the hydrolysis of a nucleoside triphosphate (EC 7.6.2.-)
Rhea reactions: an R-cob(III)alamin(out) + ATP + H2O = an R-cob(III)alamin(in) + ADP + phosphate + H(+) (RHEA:17873)

Swiss-Prot proteins (54 in 54 organisms):
- Citrobacter koseri (strain ATCC BAA-895 / CDC 4225-83 / SGSC4696): btuD (A8AHA1)
- Escherichia coli (strain 55989 / EAEC): btuD (B7L6I2)
- Escherichia coli (strain ATCC 8739 / DSM 1576 / NBRC 3972 / NCIMB 8545 / WDCM 00012 / Crooks): btuD (B1IPL8)
- Escherichia coli (strain K12 / DH10B): btuD (B1XG16)
- Escherichia coli (strain K12 / MC4100 / BW2952): btuD (C4ZYH1)
- Escherichia coli (strain K12): btuD (P06611)
- Escherichia coli (strain SE11): btuD (B6I8R4)
- Escherichia coli (strain SMS-3-5 / SECEC): btuD (B1LE21)
- Escherichia coli (strain UTI89 / UPEC): btuD (Q1RB86)
- Escherichia coli O127:H6 (strain E2348/69 / EPEC): btuD (B7US48)
- Escherichia coli O139:H28 (strain E24377A / ETEC): btuD (A7ZMH7)
- Escherichia coli O157:H7: btuD (Q8X5W0)
- Escherichia coli O157:H7 (strain EC4115 / EHEC): btuD (B5YPZ7)
- Escherichia coli O17:K52:H18 (strain UMN026 / ExPEC): btuD (B7N547)
- Escherichia coli O1:K1 / APEC: btuD (A1ABP5)
- Escherichia coli O45:K1 (strain S88 / ExPEC): btuD (B7MAS0)
- Escherichia coli O6:H1 (strain CFT073 / ATCC 700928 / UPEC): btuD (Q8FH28)
- Escherichia coli O6:K15:H31 (strain 536 / UPEC): btuD (Q0THB9)
- Escherichia coli O7:K1 (strain IAI39 / ExPEC): btuD (B7NTS2)
- Escherichia coli O8 (strain IAI1): btuD (B7M1B8)
- Escherichia coli O81 (strain ED1a): btuD (B7MV91)
- Escherichia coli O9:H4 (strain HS): btuD (A8A0Q1)
- Halobacterium salinarum (strain ATCC 29341 / DSM 671 / R1): btuD (B0R5G4)
- Halobacterium salinarum (strain ATCC 700922 / JCM 11081 / NRC-1) (Halobacterium halobium): btuD (Q9HQ18)
- Homo sapiens (Human): ABCD4 (O14678)
- Mus musculus (Mouse): Abcd4 (O89016)
- Pectobacterium atrosepticum (strain SCRI 1043 / ATCC BAA-672) (Erwinia carotovora subsp. atroseptica): btuD (Q6D654)
- Photobacterium profundum (strain SS9): btuD (Q6LQ77)
- Photorhabdus laumondii subsp. laumondii (strain DSM 15139 / CIP 105565 / TT01) (Photorhabdus luminescens subsp. laumondii): btuD (Q7N3Q4)
- Salmonella choleraesuis (strain SC-B67): btuD (Q57PU4)
- Salmonella dublin (strain CT_02021853): btuD (B5FJ99)
- Salmonella enteritidis PT4 (strain P125109): btuD (B5QVV9)
- Salmonella heidelberg (strain SL476): btuD (B4TGI0)
- Salmonella paratyphi A (strain AKU_12601): btuD (B5BA33)
- Salmonella paratyphi A (strain ATCC 9150 / SARB42): btuD (Q5PH81)
- Salmonella typhi: btuD (P63352)
- Salmonella typhimurium (strain LT2 / SGSC1412 / ATCC 700720): btuD (P63351)
- Shigella boydii serotype 18 (strain CDC 3083-94 / BS512): btuD (B2U358)
- Shigella boydii serotype 4 (strain Sb227): btuD (Q321G6)
- Shigella dysenteriae serotype 1 (strain Sd197): btuD (Q32FJ0)
- Shigella flexneri: btuD (Q7C1M3)
- Shigella flexneri serotype 5b (strain 8401): btuD (Q0T4R9)
- Shigella sonnei (strain Ss046): btuD (Q3Z257)
- Vibrio atlanticus (strain LGP32) (Vibrio splendidus (strain Mel32)): btuD (B7VPD0)
- Vibrio campbellii (strain ATCC BAA-1116): btuD (A7MVV6)
- Vibrio cholerae serotype O1 (strain ATCC 39315 / El Tor Inaba N16961): btuD (Q9KSL1)
- Vibrio cholerae serotype O1 (strain ATCC 39541 / Classical Ogawa 395 / O395): btuD (A5F1V0)
- Vibrio cholerae serotype O1 (strain M66-2): btuD (C3LLU1)
- Vibrio parahaemolyticus serotype O3:K6 (strain RIMD 2210633): btuD (Q87Q38)
- Vibrio vulnificus (strain CMCP6): btuD (Q8D928)
- Vibrio vulnificus (strain YJ016): btuD (Q7MLE6)
- Yersinia enterocolitica serotype O:8 / biotype 1B (strain NCTC 13174 / 8081): btuD (A1JPQ1)
- Yersinia pestis: btuD (Q8ZDX6)
- Yersinia pseudotuberculosis serotype I (strain IP32953): btuD (Q66A01)
